Ubiquitin-like modifier-activating enzyme 1 (E1) (Ubiquitin-like modifier-activating enzyme 1, UBA1, UniProt P22314)

Organism: Homo sapiens

Function:
Activates ubiquitin by first adenylating its C-terminal glycine residue with ATP, and thereafter linking this residue to the side chain of a cysteine residue in E1, yielding an ubiquitin- E1 thioester and free AMP

Reactions it takes part in:
[Ubiquitin-like modifier-activating enzyme 1 (E1):Ubiquitin Complex] => Ubiquitin-like modifier-activating enzyme 1 (E1)

Regulation:
Ubiquitin with ATP activates (+) [Ubiquitin-like modifier-activating enzyme 1 (E1):Ubiquitin Complex]
Ubiquitin-like modifier-activating enzyme 1 with ATP activates (+) [Ubiquitin-like modifier-activating enzyme 1 (E1):Ubiquitin Complex]
Ubiquitin Complex activates (+) [Ubiquitin-like modifier-activating enzyme 1 (E1):Ubiquitin Complex]
Ubiquitin-conjugating enzyme E2 E1 activates (+) [Ubiquitin-like modifier-activating enzyme 1 (E1):Ubiquitin Complex]
[Ubiquitin-like modifier-activating enzyme 1 (E1):Ubiquitin Complex] activates (+) [Ubiquitin Complex:Ubiquitin-conjugating enzyme E2 E1]